Ligand: Tamsulosin
Organism: Homo sapiens

Receptors in cell-cell communication lists:
ACKR3 (Atypical chemokine receptor 3): listed by MetaLinksDB; metabolite binding; score 325
ADORA1 (Adenosine receptor A1): listed by MetaLinksDB; metabolite binding; score 325
ADORA2A (Adenosine receptor A2a): listed by MetaLinksDB; metabolite binding; score 325
ADORA2B (Adenosine receptor A2b): listed by MetaLinksDB; metabolite binding; score 325
ADRA1A (Alpha-1A adrenergic receptor): listed by MetaLinksDB; metabolite binding; score 999; metabolite inhibition
ADRA1B (Alpha-1B adrenergic receptor): listed by MetaLinksDB; metabolite binding; score 994; metabolite inhibition
ADRA1D (Alpha-1D adrenergic receptor): listed by MetaLinksDB; metabolite binding; score 998; metabolite inhibition
ADRA2A (Alpha-2A adrenergic receptor): listed by MetaLinksDB; metabolite binding; score 816; metabolite inhibition
ADRA2C (Alpha-2C adrenergic receptor): listed by MetaLinksDB; metabolite binding; score 851; metabolite inhibition
ADRB1 (Beta-1 adrenergic receptor): listed by MetaLinksDB; metabolite binding; score 325
ADRB2 (Beta-2 adrenergic receptor): listed by MetaLinksDB; metabolite binding; score 325
ADRB3 (Beta-3 adrenergic receptor): listed by MetaLinksDB; metabolite binding; score 325
AGTR1 (Type-1 angiotensin II receptor): listed by MetaLinksDB; metabolite binding; score 325
AGTR2 (Type-2 angiotensin II receptor): listed by MetaLinksDB; metabolite binding; score 325
APLNR (Apelin receptor): listed by MetaLinksDB; metabolite binding; score 325
AVPR1A (Vasopressin V1a receptor): listed by MetaLinksDB; metabolite binding; score 325
AVPR1B (Vasopressin V1b receptor): listed by MetaLinksDB; metabolite binding; score 325
AVPR2 (Vasopressin V2 receptor): listed by MetaLinksDB; metabolite binding; score 325
BDKRB1 (B1 bradykinin receptor): listed by MetaLinksDB; metabolite binding; score 325
BRS3 (Bombesin receptor subtype-3): listed by MetaLinksDB; metabolite binding; score 325
CCKAR (Cholecystokinin receptor type A): listed by MetaLinksDB; metabolite binding; score 325
CCKBR (Gastrin/cholecystokinin type B receptor): listed by MetaLinksDB; metabolite binding; score 325
CCR1 (C-C chemokine receptor type 1): listed by MetaLinksDB; metabolite binding; score 325
CCR3 (C-C chemokine receptor type 3): listed by MetaLinksDB; metabolite binding; score 325
CCR4 (C-C chemokine receptor type 4): listed by MetaLinksDB; metabolite binding; score 325
CCR5 (C-C chemokine receptor type 5): listed by MetaLinksDB; metabolite binding; score 325
CCR9 (C-C chemokine receptor type 9): listed by MetaLinksDB; metabolite binding; score 325
CNR1 (Cannabinoid receptor 1): listed by MetaLinksDB; metabolite binding; score 325
CNR2 (Cannabinoid receptor 2): listed by MetaLinksDB; metabolite binding; score 325
CXCR4 (C-X-C chemokine receptor type 4): listed by MetaLinksDB; metabolite binding; score 325
CXCR6 (C-X-C chemokine receptor type 6): listed by MetaLinksDB; metabolite binding; score 325
DRD2 (Dopamine receptor D2): listed by MetaLinksDB; metabolite binding; score 703
DRD3 (Dopamine receptor D3): listed by MetaLinksDB; metabolite binding; score 907
DRD4 (Dopamine receptor D4): listed by MetaLinksDB; metabolite binding; score 325
DRD5 (Dopamine receptor D5): listed by MetaLinksDB; metabolite binding; score 325
EDNRA (Endothelin-1 receptor): listed by MetaLinksDB; metabolite binding; score 325
EDNRB (Endothelin receptor type B): listed by MetaLinksDB; metabolite binding; score 325
FFAR4 (Free fatty acid receptor 4): listed by MetaLinksDB; metabolite binding; score 325
GALR1 (Galanin receptor type 1): listed by MetaLinksDB; metabolite binding; score 325
GALR2 (Galanin receptor type 2): listed by MetaLinksDB; metabolite binding; score 325
GALR3 (Galanin receptor type 3): listed by MetaLinksDB; metabolite binding; score 325
GHSR (Growth hormone secretagogue receptor type 1): listed by MetaLinksDB; metabolite binding; score 325
GNRHR (Gonadotropin-releasing hormone receptor): listed by MetaLinksDB; metabolite binding; score 325
GPR119 (Glucose-dependent insulinotropic receptor): listed by MetaLinksDB; metabolite binding; score 325
GPR12 (G protein-coupled receptor 12): listed by MetaLinksDB; metabolite binding; score 325
GPR135 (G protein-coupled receptor 135): listed by MetaLinksDB; metabolite binding; score 325
GPR139 (Probable G protein-coupled receptor 139): listed by MetaLinksDB; metabolite binding; score 325
GPR142 (G protein-coupled receptor 142): listed by MetaLinksDB; metabolite binding; score 325
GPR148 (Probable G protein-coupled receptor 148): listed by MetaLinksDB; metabolite binding; score 325
GPR150 (Probable G protein-coupled receptor 150): listed by MetaLinksDB; metabolite binding; score 325
GPR151 (G protein-coupled receptor 151): listed by MetaLinksDB; metabolite binding; score 325
GPR173 (Probable G protein-coupled receptor 173): listed by MetaLinksDB; metabolite binding; score 325
GPR176 (G protein-coupled receptor 176): listed by MetaLinksDB; metabolite binding; score 325
GPR19 (Probable G protein-coupled receptor 19): listed by MetaLinksDB; metabolite binding; score 325
GPR22 (G protein-coupled receptor 22): listed by MetaLinksDB; metabolite binding; score 325
GPR26 (G protein-coupled receptor 26): listed by MetaLinksDB; metabolite binding; score 325
GPR27 (Probable G protein-coupled receptor 27): listed by MetaLinksDB; metabolite binding; score 325
GPR3 (G protein-coupled receptor 3): listed by MetaLinksDB; metabolite binding; score 376
GPR37 (Prosaposin receptor GPR37): listed by MetaLinksDB; metabolite binding; score 325
GPR37L1 (G protein-coupled receptor 37-like 1): listed by MetaLinksDB; metabolite binding; score 325
GPR39 (G protein-coupled receptor 39): listed by MetaLinksDB; metabolite binding; score 325
GPR45 (Probable G protein-coupled receptor 45): listed by MetaLinksDB; metabolite binding; score 325
GPR52 (G protein-coupled receptor 52): listed by MetaLinksDB; metabolite binding; score 325
GPR6 (G protein-coupled receptor 6): listed by MetaLinksDB; metabolite binding; score 325
GPR61 (G protein-coupled receptor 61): listed by MetaLinksDB; metabolite binding; score 325
GPR62 (G protein-coupled receptor 62): listed by MetaLinksDB; metabolite binding; score 325
GPR63 (Probable G protein-coupled receptor 63): listed by MetaLinksDB; metabolite binding; score 325
GPR65 (G protein-coupled receptor 65): listed by MetaLinksDB; metabolite binding; score 325
GPR78 (G protein-coupled receptor 78): listed by MetaLinksDB; metabolite binding; score 325
GPR83 (G protein-coupled receptor 83): listed by MetaLinksDB; metabolite binding; score 325
GPR84 (G protein-coupled receptor 84): listed by MetaLinksDB; metabolite binding; score 325
GPR85 (Probable G protein-coupled receptor 85): listed by MetaLinksDB; metabolite binding; score 325
GPR88 (G protein-coupled receptor 88): listed by MetaLinksDB; metabolite binding; score 325
GRPR (Gastrin-releasing peptide receptor): listed by MetaLinksDB; metabolite binding; score 325
HCRTR1 (Orexin/Hypocretin receptor type 1): listed by MetaLinksDB; metabolite binding; score 325
HCRTR2 (Orexin receptor type 2): listed by MetaLinksDB; metabolite binding; score 325
HRH2 (Histamine H2 receptor): listed by MetaLinksDB; metabolite binding; score 325
HRH3 (Histamine H3 receptor): listed by MetaLinksDB; metabolite binding; score 325
HRH4 (Histamine H4 receptor): listed by MetaLinksDB; metabolite binding; score 325
HTR1A (5-hydroxytryptamine receptor 1A): listed by MetaLinksDB; metabolite binding; score 834
HTR1B (5-hydroxytryptamine receptor 1B): listed by MetaLinksDB; metabolite binding; score 325
HTR1E (5-hydroxytryptamine receptor 1E): listed by MetaLinksDB; metabolite binding; score 325
HTR1F (5-hydroxytryptamine receptor 1F): listed by MetaLinksDB; metabolite binding; score 325
HTR2B (5-hydroxytryptamine receptor 2B): listed by MetaLinksDB; metabolite binding; score 325
HTR2C (5-hydroxytryptamine receptor 2C): listed by MetaLinksDB; metabolite binding; score 325
HTR4 (5-hydroxytryptamine receptor 4): listed by MetaLinksDB; metabolite binding; score 325
HTR5A (5-hydroxytryptamine receptor 5A): listed by MetaLinksDB; metabolite binding; score 325
HTR6 (5-hydroxytryptamine receptor 6): listed by MetaLinksDB; metabolite binding; score 325
HTR7 (5-hydroxytryptamine receptor 7): listed by MetaLinksDB; metabolite binding; score 536
KISS1R (KiSS-1 receptor): listed by MetaLinksDB; metabolite binding; score 325
LPAR1 (Lysophosphatidic acid receptor 1): listed by MetaLinksDB; metabolite binding; score 384
LPAR2 (Lysophosphatidic acid receptor 2): listed by MetaLinksDB; metabolite binding; score 325
LPAR3 (Lysophosphatidic acid receptor 3): listed by MetaLinksDB; metabolite binding; score 325
LTB4R (Leukotriene B4 receptor 1): listed by MetaLinksDB; metabolite binding; score 325
LTB4R2 (Leukotriene B4 receptor 2): listed by MetaLinksDB; metabolite binding; score 325
MC1R (Melanocyte-stimulating hormone receptor): listed by MetaLinksDB; metabolite binding; score 325
MC2R (Adrenocorticotropic hormone receptor): listed by MetaLinksDB; metabolite binding; score 325
MC3R (Melanocortin receptor 3): listed by MetaLinksDB; metabolite binding; score 325
MC4R (Melanocortin receptor 4): listed by MetaLinksDB; metabolite binding; score 325
MC5R (Melanocortin receptor 5): listed by MetaLinksDB; metabolite binding; score 325
MCHR1 (Melanin-concentrating hormone receptor 1): listed by MetaLinksDB; metabolite binding; score 325
MCHR2 (Melanin-concentrating hormone receptor 2): listed by MetaLinksDB; metabolite binding; score 325
MLNR (Motilin receptor): listed by MetaLinksDB; metabolite binding; score 325
NMBR (Neuromedin-B receptor): listed by MetaLinksDB; metabolite binding; score 325
NMUR1 (Neuromedin-U receptor 1): listed by MetaLinksDB; metabolite binding; score 325
NMUR2 (Neuromedin-U receptor 2): listed by MetaLinksDB; metabolite binding; score 325
NPBWR2 (Neuropeptides B/W receptor type 2): listed by MetaLinksDB; metabolite binding; score 325
NPFFR1 (Neuropeptide FF receptor 1): listed by MetaLinksDB; metabolite binding; score 325
NPFFR2 (Neuropeptide FF receptor 2): listed by MetaLinksDB; metabolite binding; score 325
NPSR1 (Neuropeptide S receptor): listed by MetaLinksDB; metabolite binding; score 325
NPY1R (Neuropeptide Y receptor type 1): listed by MetaLinksDB; metabolite binding; score 325
NPY2R (Neuropeptide Y receptor type 2): listed by MetaLinksDB; metabolite binding; score 325
NPY4R (Neuropeptide Y receptor type 4): listed by MetaLinksDB; metabolite binding; score 325
NPY5R (Neuropeptide Y receptor type 5): listed by MetaLinksDB; metabolite binding; score 325
NTSR1 (Neurotensin receptor type 1): listed by MetaLinksDB; metabolite binding; score 325
NTSR2 (Neurotensin receptor type 2): listed by MetaLinksDB; metabolite binding; score 325
OPN1LW (Long-wave-sensitive opsin 1): listed by MetaLinksDB; metabolite binding; score 325
OPN1SW (Short-wave-sensitive opsin 1): listed by MetaLinksDB; metabolite binding; score 325
OPN3 (Opsin-3): listed by MetaLinksDB; metabolite binding; score 325
OPN4 (Melanopsin): listed by MetaLinksDB; metabolite binding; score 325
OPN5 (Opsin-5): listed by MetaLinksDB; metabolite binding; score 325
OPRD1 (Delta-type opioid receptor): listed by MetaLinksDB; metabolite binding; score 325
OPRK1 (Kappa-type opioid receptor): listed by MetaLinksDB; metabolite binding; score 325
OPRL1 (Nociceptin receptor): listed by MetaLinksDB; metabolite binding; score 325
OPRM1 (Mu-type opioid receptor): listed by MetaLinksDB; metabolite binding; score 325
OXTR (Oxytocin receptor): listed by MetaLinksDB; metabolite binding; score 325
PRLHR (Prolactin-releasing peptide receptor): listed by MetaLinksDB; metabolite binding; score 325
PROKR1 (Prokineticin receptor 1): listed by MetaLinksDB; metabolite binding; score 325
PROKR2 (Prokineticin receptor 2): listed by MetaLinksDB; metabolite binding; score 325
PTGDR (Prostaglandin D2 receptor): listed by MetaLinksDB; metabolite binding; score 325
PTGER1 (Prostaglandin E2 receptor EP1 subtype): listed by MetaLinksDB; metabolite binding; score 376
PTGER2 (Prostaglandin E2 receptor EP2 subtype): listed by MetaLinksDB; metabolite binding; score 325
PTGER3 (Prostaglandin E2 receptor EP3 subtype): listed by MetaLinksDB; metabolite binding; score 325
PTGER4 (Prostaglandin E2 receptor EP4 subtype): listed by MetaLinksDB; metabolite binding; score 325
PTGFR (Prostaglandin F2-alpha receptor): listed by MetaLinksDB; metabolite binding; score 325
PTGIR (Prostacyclin receptor): listed by MetaLinksDB; metabolite binding; score 325
QRFPR (Pyroglutamylated RF-amide peptide receptor): listed by MetaLinksDB; metabolite binding; score 325
RHO (Rhodopsin): listed by MetaLinksDB; metabolite binding; score 325
RXFP3 (Relaxin-3 receptor 1): listed by MetaLinksDB; metabolite binding; score 325
RXFP4 (Relaxin-3 receptor 2): listed by MetaLinksDB; metabolite binding; score 325
SSTR1 (Somatostatin receptor type 1): listed by MetaLinksDB; metabolite binding; score 325
SSTR2 (Somatostatin receptor type 2): listed by MetaLinksDB; metabolite binding; score 325
SSTR4 (Somatostatin receptor type 4): listed by MetaLinksDB; metabolite binding; score 325
SSTR5 (Somatostatin receptor type 5): listed by MetaLinksDB; metabolite binding; score 325
TAAR1 (Trace amine-associated receptor 1): listed by MetaLinksDB; metabolite binding; score 325
TAAR2 (Trace amine-associated receptor 2): listed by MetaLinksDB; metabolite binding; score 325
TAAR5 (Trace amine-associated receptor 5): listed by MetaLinksDB; metabolite binding; score 325
TAAR6 (Trace amine-associated receptor 6): listed by MetaLinksDB; metabolite binding; score 325
TAAR8 (Trace amine-associated receptor 8): listed by MetaLinksDB; metabolite binding; score 325
TBXA2R (Thromboxane A2 receptor): listed by MetaLinksDB; metabolite binding; score 325
TRHR (Thyrotropin-releasing hormone receptor): listed by MetaLinksDB; metabolite binding; score 325
UTS2R (Urotensin-2 receptor): listed by MetaLinksDB; metabolite binding; score 325